N-(30-hydroxytriacontanoyl)-sphing-4-enine + a (9Z,12Z)-octadecadienoyl-containing triacyl-sn-glycerol = N-[30-(9Z,12Z-octadecadienoyloxy)-triacontanoyl]-sphing-4-enine + a diacylglycerol
Rhea reaction RHEA:65696

Participants:
- N-(30-hydroxytriacontanoyl)-sphing-4-enine [N-(ω-hydroxytriacontanoyl)sphingosine]: CHEBI:138664; formula C48H95NO4, charge 0; SMILES CCCCCCCCCCCCC/C=C/[C@@H](O)[C@H](CO)NC(=O)CCCCCCCCCCCCCCCCCCCCCCCCCCCCCO
- a (9Z,12Z)-octadecadienoyl-containing triacyl-sn-glycerol [linoleoyl containing 1,2,3-triacyl-sn-glycerol]: CHEBI:144774; formula C23H36O6R2, charge 0; SMILES [1*]C(=O)OC[C@H](COC([3*])=O)OC([2*])=O
- N-[30-(9Z,12Z-octadecadienoyloxy)-triacontanoyl]-sphing-4-enine [N-(30-(9Z,12Z-octadecadienoyloxy)-tricontanoyl)-sphing-4-enine]: CHEBI:34862; formula C66H125NO5, charge 0; SMILES CCCCC/C=C\C/C=C\CCCCCCCC(=O)OCCCCCCCCCCCCCCCCCCCCCCCCCCCCCC(=O)N[C@@H](CO)[C@H](O)/C=C/CCCCCCCCCCCCC
- a diacylglycerol [diglyceride]: CHEBI:18035; formula C5H6O5R2, charge 0; SMILES *OCC(CO*)O*
Reaction SMILES (left to right): CCCCCCCCCCCCC/C=C/[C@@H](O)[C@H](CO)NC(=O)CCCCCCCCCCCCCCCCCCCCCCCCCCCCCO.[1*]C(=O)OC[C@]([H])(COC([3*])=O)OC([2*])=O>>CCCCC/C=C\C/C=C\CCCCCCCC(=O)OCCCCCCCCCCCCCCCCCCCCCCCCCCCCCC(=O)N[C@@H](CO)[C@H](O)/C=C/CCCCCCCCCCCCC.*OCC(CO*)O*
Status: approved, chemically balanced.
Gene Ontology function: GO:0106341 omega-hydroxyceramide transacylase activity
Specific form of: an N-(omega-hydroxy-ultra-long chain fatty acyl)-sphing-4-enine + a (9Z,12Z)-octadecadienoyl-containing triacyl-sn-glycerol = an N-(omega-(9Z,12Z-octadecadienoyloxy)-ultra-long chain fatty acyl)-sphing-4-enine + a diacylglycerol (RHEA:65692)
General form of 1 reaction(s):
- N-(30-hydroxytriacontanoyl)-sphing-4-enine + 1,2,3-tri-(9Z,12Z)-octadecadienoylglycerol = N-[30-(9Z,12Z-octadecadienoyloxy)-triacontanoyl]-sphing-4-enine + di-(9Z,12Z)-octadecadienoylglycerol (RHEA:55264)

Literature: PMID:28248300
